MNXR156418: Exit of 7-hydroxy-3-alpha-iso-pravastatin into hepatic vein

Reaction: 7-hydroxy-3-alpha-iso-pravastatin [side 1] = 7-hydroxy-3-alpha-iso-pravastatin [side 2]
Mass and charge balanced. Transport between compartments.
Compounds:
- 7-hydroxy-3-alpha-iso-pravastatin (MNXM744475; biggM:7hpvs), C23H35NaO8, charge 0, SMILES CCC(C)C(=O)OC1C(O)C=CC2=CC(O)C(C)C(CCC(O)CC(O)CC(=O)O[Na])C21

The same reaction in each source database:
- BiGG 7HPVSitr: 7-hydroxy-3-alpha-iso-pravastatin [cytosol] = 7-hydroxy-3-alpha-iso-pravastatin [endoplasmic reticulum]
- BiGG 7HPVStev (Exit of 7-hydroxy-3-alpha-iso-pravastatin into hepatic vein): 7-hydroxy-3-alpha-iso-pravastatin [extracellular] = 7-hydroxy-3-alpha-iso-pravastatin [cytosol]
- BiGG EX_7hpvs_e (Exchange reaction of 7-hydroxy-3-alpha-iso-pravastatin in hepatic vein): 7-hydroxy-3-alpha-iso-pravastatin [model boundary] = 7-hydroxy-3-alpha-iso-pravastatin [extracellular]
